lipid IVA biosynthesis (H. pylori)

Organisms with evidence: not recorded in this copy
Source: MetaCyc

Identifier: PWYI-14
Synonyms: lipid-A-precursor biosynthesis
Pathway class: Lipid IVA Biosynthesis
Expected taxonomic range: Helicobacter pylori

Reaction steps:
1. (3R)-3-hydroxyhexadecanoyl-[acp] + UDP-N-acetyl-α-D-glucosamine => UDP-3-O-[(3R)-3-hydroxyhexanoyl]-N-acetyl-α-D-glucosamine + a soluble [acyl-carrier protein] (EC 2.3.1.129; RXN-22246)
   enzyme: (3R)-3-hydroxyhexadecanoyl-[acp]--UDP-N-acetylglucosamine O-acyltransferase, gene not recorded
2. UDP-3-O-[(3R)-3-hydroxyhexanoyl]-N-acetyl-α-D-glucosamine + H2O => UDP-3-O-[(3R)-3-hydroxy-hexadecanoyl]-α-D-glucosamine + acetate (EC 3.5.1.108; RXN-22247)
   enzyme: UDP-3-O-acyl-N-acetylglucosamine deacetylase, gene not recorded
3. a (3R)-3-hydroxyoctadecanoyl-[acp] + UDP-3-O-[(3R)-3-hydroxy-hexadecanoyl]-α-D-glucosamine => UDP-2-N-[(3R)-3-hydroxyoctadecanoyl]-3-O-[(3R)-3-hydroxyhexadecanoyl]-α-D-glucosamine + a soluble [acyl-carrier protein] + H+ (EC 2.3.1.191; RXNI-27)
   enzyme: UDP-3-O-(3-hydroxymyristoyl)glucosamine N-acyltransferase, gene not recorded
4. UDP-2-N-[(3R)-3-hydroxyoctadecanoyl]-3-O-[(3R)-3-hydroxyhexadecanoyl]-α-D-glucosamine + H2O => lipid X (H. pylori) + UMP + 2 H+ (EC 3.6.1.54; RXN2DNV-1)
   enzyme: UDP-2,3-diacylglucosamine diphosphatase, gene not recorded
5. lipid X (H. pylori) + UDP-2-N-[(3R)-3-hydroxyoctadecanoyl]-3-O-[(3R)-3-hydroxyhexadecanoyl]-α-D-glucosamine => lipid A disaccharide (H. pylori) + UDP + H+ (EC 2.4.1.182; RXN2DNV-2)
   enzyme: lipid-A-disaccharide synthase, gene not recorded
6. lipid A disaccharide (H. pylori) + ATP => lipid IVA (H. pylori) + ADP + H+ (EC 2.7.1.130; RXN2DNV-3)
   enzyme: tetraacyldisaccharide 4'-kinase, gene not recorded
